# S-adenosyl-L-methionine:D-histidine N-[(3S)-3-amino-3-carboxypropyl]-transferase
KEGG reaction R12341

Equation:
S-Adenosyl-L-methionine + D-Histidine <=> (2S)-2-Amino-4-{[(1R)-1-carboxy-2-(1H-imidazol-4-yl)ethyl]amino}butanoate + 5'-Methylthioadenosine

Compounds:
* S-Adenosyl-L-methionine (C00019, C15H22N6O5S)
* 5'-Methylthioadenosine (C00170, C11H15N5O3S)
* D-Histidine (C06419, C6H9N3O2)
* (2S)-2-Amino-4-{[(1R)-1-carboxy-2-(1H-imidazol-4-yl)ethyl]amino}butanoate (C22025, C10H16N4O4)

Substrate-product pairs:
* D-Histidine / (2S)-2-Amino-4-{[(1R)-1-carboxy-2-(1H-imidazol-4-yl)ethyl]amino}butanoate (RC00215)

Pathways:
* D-Amino acid metabolism (map00470)
* Metabolic pathways (map01100)

Modules:
* Staphylopine biosynthesis, L-histidine => staphylopine (M00949)

Enzymes:
* D-histidine 2-aminobutanoyltransferase (EC 2.5.1.152)

Orthologs:
* histidine 2-aminobutanoyltransferase (cntL, K23120)
